Causal activity model. Organism: Homo sapiens.

1. histone H1-4S35 kinase activity, enabled by PRKACA [direct assay: PMID 21852232]
   happens during: M phase [PMID 21852232]
   input: H1-4 [PMID 21852232]
   part of: negative regulation of protein localization to chromatin [PMID 21852232]
   directly negatively regulates (-) step 2 (H1-4 structural constituent of chromatin) [direct assay: PMID 21852232]

2. structural constituent of chromatin, enabled by H1-4 [direct assay: PMID 40240600]
   occurs in: heterochromatin [PMID 40240600]
   part of: chromosome condensation [PMID 40240600]

Gene products: H1-4, PRKACA

Model: Phosphorylation of histone H1-4 at Ser-35 by PKA during mitosis promotes histone H1 dissociation from mitotic chromosome (Human).